Inhibition of the canonical mTORC1 signaling by TSC2 in response to starvation (Human)
GO-CAM causal activity model. Organism: Homo sapiens.
Gene products: EIF4E, EIF4EBP1, MTOR, RHEB, RPS6, RPS6KB1, RPS6KB2, TSC2

Activities in causal order:
1. GTPase activator activity, enabled by TSC2 [PMID 12906785, PMID 24529379, PMID 9045618]
   input: RHEB [PMID 24529379, PMID 9045618]
   occurs in: lysosomal membrane [PMID 24529379]
   part of: negative regulation of TORC1 signaling (part of cellular response to starvation) [PMID 12906785, PMID 9045618]
   directly negatively regulates (-) step 2 (RHEB protein serine/threonine kinase activator activity) [PMID 12906785, PMID 24529379, PMID 9045618]
2. protein serine/threonine kinase activator activity, enabled by RHEB [PMID 15854902, PMID 29236692]
   input: MTOR [PMID 15854902, PMID 29236692]
   occurs in: lysosomal membrane [PMID 24529379]
   part of: positive regulation of TORC1 signaling (part of cellular response to nutrient levels) [PMID 29236692]
   directly positively regulates (+) step 7 (MTOR protein serine/threonine kinase activity) [PMID 15854902, PMID 29236692]; step 3 (MTOR protein serine/threonine kinase activity) [PMID 15854902, PMID 29236692]
3. protein serine/threonine kinase activity, enabled by MTOR [PMID 12087098, PMID 29750193]
   input: RPS6KB2 [PMID 12087098, PMID 29750193]; RPS6KB1 [PMID 29750193]
   occurs in: lysosomal membrane [PMID 30956113]
   part of: TORC1 signaling (part of cellular response to nutrient levels) [PMID 12087098]
   directly positively regulates (+) step 5 (RPS6KB2 protein serine/threonine kinase activity) [PMID 12087098, PMID 29750193]; step 4 (RPS6KB1 protein serine/threonine kinase activity) [PMID 12087098, PMID 29750193]
4. protein serine/threonine kinase activity, enabled by RPS6KB1 [PMID 1922062]
   input: RPS6 [PMID 1922062]
   part of: positive regulation of translational initiation [PMID 1922062]
   directly positively regulates (+) step 6 (RPS6 structural constituent of ribosome) [PMID 1922062]
5. protein serine/threonine kinase activity, enabled by RPS6KB2 [PMID 29750193]
   input: RPS6 [PMID 29750193]
   part of: positive regulation of translational initiation [PMID 29750193]
   directly positively regulates (+) step 6 (RPS6 structural constituent of ribosome) [PMID 29750193]
6. structural constituent of ribosome, enabled by RPS6 [PMID 34314702, PMID 8706699]
   occurs in: cytosolic ribosome [PMID 8706699]
   part of: cytoplasmic translation [PMID 34314702, PMID 8706699]
7. protein serine/threonine kinase activity, enabled by MTOR [PMID 29750193]
   input: EIF4EBP1 [PMID 29750193]
   occurs in: lysosomal membrane [PMID 30956113]
   part of: positive regulation of translational initiation (part of TORC1 signaling (part of cellular response to nutrient levels)) [PMID 29750193]
   directly negatively regulates (-) step 8 (EIF4EBP1 translation repressor activity) [PMID 29750193]
8. translation repressor activity, enabled by EIF4EBP1 [PMID 22578813]
   input: EIF4E [PMID 22578813]
   part of: negative regulation of translational initiation [PMID 22578813]